# ATP:D-fructose 6-phosphotransferase
KEGG reaction R00867

[Equation]
ATP + D-Fructose <=> ADP + beta-D-Fructose 6-phosphate

[Compounds]
ATP (C00002, C10H16N5O13P3)
ADP (C00008, C10H15N5O10P2)
D-Fructose (C00095, C6H12O6)
beta-D-Fructose 6-phosphate (C05345, C6H13O9P)

[Substrate-product pairs]
ATP / ADP (RC00002)
D-Fructose / beta-D-Fructose 6-phosphate (RC00017)

[Enzymes]
hexokinase (EC 2.7.1.1)
fructokinase (EC 2.7.1.4)

[Orthologs]
hexokinase (HK, K00844): human HK1, HK2, HK3, HKDC1; budding yeast GLK1, EMI2, HXK1, HXK2, NGK1; Arabidopsis HXK3, HKL1, HXK2, ATHXK4, HXK1, HKL3
fructokinase (scrK, K00847): Arabidopsis AT1G06020, AT1G06030, AT1G50390, AT1G66430, AT2G31390, AT3G59480, AT4G10260, AT5G51830; E. coli mak
